chaetoglobosin A biosynthesis (MetaCyc pathway; reactions matched in BKMS-react)

-  (EC 2.3.1): S-adenosyl-L-methionine + acetyl-CoA + malonyl-CoA + soluble [acyl-carrier protein] + NADPH + H+ = 8,10,16-trimethyl-3-oxooctadeca-4,8,12,14,16-pentaenoyl-[acp] + S-adenosyl-L-homocysteine + coenzyme A + CO2 + NADP+ + H2O
   note: natural substrates, generic, protein
   ids: MetaCyc RXN-16180
-  (EC 6.3.2): 8,10,16-trimethyl-3-oxooctadeca-4,8,12,14,16-pentaenoyl-[acp] + L-tryptophan + ATP + NADPH = prochaetoglobosin I + soluble [acyl-carrier protein] + AMP + diphosphate + H2O + NADP+
   note: natural substrates, generic, protein
   ids: MetaCyc RXN-16181
-  (EC 1.14.14): prochaetoglobosin I + dioxygen + reduced [NADPH-hemoprotein reductase] = cytoglobosin D + oxidized [NADPH-hemoprotein reductase] + H2O
   note: natural substrates, generic, protein
   ids: MetaCyc RXN-16182
-  (EC 1.14.19): cytoglobosin D + reduced [NADPH-hemoprotein reductase] + dioxygen = chaetoglobosin J + oxidized [NADPH-hemoprotein reductase] + H2O
   note: natural substrates, generic, protein
   ids: MetaCyc RXN-16183
-  (EC 1.14.14): chaetoglobosin J + dioxygen + reduced [NADPH-hemoprotein reductase] = chaetoglobosin A + oxidized [NADPH-hemoprotein reductase] + H2O
   note: natural substrates, generic, protein
   ids: MetaCyc RXN-16184
-  (EC 1.14.14): prochaetoglobosin I + dioxygen + reduced [NADPH-hemoprotein reductase] = prochaetoglobosin IV + oxidized [NADPH-hemoprotein reductase] + H2O
   note: natural substrates, generic, protein
   ids: MetaCyc RXN-16185
-  (EC 1.14.14): prochaetoglobosin IV + dioxygen + reduced [NADPH-hemoprotein reductase] = 20-dihydro-chaetoglobosin A + oxidized [NADPH-hemoprotein reductase] + H2O
   note: natural substrates, generic, protein
   ids: MetaCyc RXN-16186
-  (EC 1.14.19): 20-dihydro-chaetoglobosin A + reduced [NADPH-hemoprotein reductase] + dioxygen = chaetoglobosin A + oxidized [NADPH-hemoprotein reductase] + H2O
   note: natural substrates, generic, protein
   ids: MetaCyc RXN-16187
-  (EC 1.14.14): cytoglobosin D + dioxygen + reduced [NADPH-hemoprotein reductase] = 20-dihydro-chaetoglobosin A + oxidized [NADPH-hemoprotein reductase] + H2O
   note: natural substrates, generic, protein
   ids: MetaCyc RXN-16188
Gene names in square brackets are Swiss-Prot proteins with that EC number.